NOL4 (nucleolar protein 4)
Signalling relations curated in SPIKE. Organism: Homo sapiens.

Interacts with: MAGEA11 (IP) [PMID 16189514]; PRMT1 (Y2H) [PMID 16169070, 17145710]; SNAPC5 (IP) [PMID 16189514]; CTBP2 (IP) [PMID 16189514, 16713569]